# Transitional NK
Organism: Homo sapiens
Source: CellTypist, cell subtype

Members (9):
1. CCL5, CMC1, CTAG2, FCGR3A, GNLY, GZMK, PRDM16, SCART1, SYCP1